Organisms with evidence: Rhodotorula glutinis, Escherichia coli W, Petroselinum crispum, Arabidopsis thaliana, Petunia x hybrida, Sphingomonas sp. SYK6, Capsicum chinense, Mesembryanthemum crystallinum, Oryza sativa Japonica Group, Coffea canephora, Ipomoea batatas, Ruta graveolens, Rhodopseudomonas palustris CGA009, Hypericum calycinum, Lithospermum erythrorhizon
Source: MetaCyc

Steps:
1. L-tyrosine => 4-coumarate + ammonium (EC 4.3.1.23, 4.3.1.25)
   enzyme: tyrosine ammonia-lyase [Rhodotorula glutinis], encoded by PAL (Q2VMT1); cofactors: 3,5-dihydro-5-methylidene-4H-imidazol-4-one
2. 4-coumarate + oxygen + FADH2 => trans-caffeate + H2O + FAD + H+ (EC 1.14.14.-)
   enzyme: 4-coumarate 3-monooxygenase [Escherichia coli], encoded by hpaB (Q57160)
3. L-tyrosine + oxygen + FADH2 => L-dopa + H2O + FAD + H+ (EC 1.14.14.-)
   enzyme: L-tyrosine 3-monooxygenase [Escherichia coli], encoded by hpaB (Q57160)
4. L-dopa => trans-caffeate + ammonium (EC 4.3.1.23, 4.3.1.25)
   enzyme: L-dopa ammonia-lyase [Rhodotorula glutinis], encoded by PAL (Q2VMT1)
5. trans-caffeate + coenzyme A + ATP => (E)-caffeoyl-CoA + AMP + diphosphate (EC 6.2.1.12)
   enzyme: trans-caffeate--CoA ligase [Petroselinum crispum], encoded by 4CL2 (P14913)
   enzyme: trans-caffeate coenzyme A ligase [Arabidopsis thaliana], encoded by 4CL1 (At1g51680)
   enzyme: trans-caffeate:CoA ligase [Petunia x hybrida], encoded by CNL (I3PB36); located in peroxisome
   enzyme: caffeate-CoA ligase, gene not recorded
   enzyme: caffeoyl-CoA synthetase [Sphingomonas sp. SYK6], encoded by ferA (Q8RR27)
   enzyme: caffeate coenzyme A ligase [Arabidopsis thaliana], encoded by 4CL2 (At3g21240)
   follows step 2
6. S-adenosyl-L-methionine + (E)-caffeoyl-CoA => H+ + feruloyl-CoA + S-adenosyl-L-homocysteine (EC 2.1.1.104)
   enzyme: caffeoyl-CoA O-methyltransferase [Arabidopsis thaliana], encoded by CCOAOMT1 (At4g34050), TSM1 (At1g67990)
   enzyme: caffeoyl-CoA-O-methyltransferase [Capsicum chinense], encoded by CCoAOMT (O81646)
   enzyme: caffeoyl-CoA O-methyltransferase [Arabidopsis thaliana], encoded by CCoAOMT7 (At4g26220); cofactors: Mg2+
   enzyme: caffeoyl-CoA 3-O-methyltransferase [Mesembryanthemum crystallinum], encoded by PFOMT (Q6YI95); activated by Zn2+, Ca2+, Mg2+, Co2+; inhibited by Cu2+
   enzyme: caffeoyl-CoA O-methyltransferase [Oryza sativa], encoded by ROMT-15 (Os08g0498100); cofactors: Mg2+
   enzyme: caffeoyl-CoA 3-O methyltransferase [Coffea canephora], encoded by CCoAOMT1 (A4ZKM6)
7. feruloyl-CoA + 2-oxoglutarate + oxygen => trans-6-hydroxyferuloyl-CoA + succinate + CO2 (EC 1.14.11.61)
   enzyme: feruloyl-CoA 6-hydroxylase [Arabidopsis thaliana], encoded by F6'H1 (At3g13610)
   enzyme: 4-feruloyl 2-hydroxylase [Ipomoea batatas], encoded by C2'H (G9M9M4); cofactors: Fe2+
   enzyme: feruloyl-coA 6-hydroxylase [Ruta graveolens], encoded by Diox4 (W5QJZ5); cofactors: Fe2+; inhibited by psoralen (competitive)
8. trans-6-hydroxyferuloyl-CoA => scopoletin + coenzyme A (spontaneous)
9. (E)-caffeoyl-CoA + 2-oxoglutarate + oxygen => 2,4,6-trihydroxycinnamoyl-CoA + succinate + CO2 (EC 1.14.11.-)
   enzyme: caffeoyll 2-hydroxylase [Ipomoea batatas], encoded by C2'H (G9M9M4); cofactors: Fe2+
   follows step 5
10. 2,4,6-trihydroxycinnamoyl-CoA => esculetin + coenzyme A
   no enzyme is linked to this step in the database
11. 4-coumarate + coenzyme A + ATP => (E)-4-coumaroyl-CoA + AMP + diphosphate (EC 6.2.1.12)
   enzyme: 4-coumarate coenzyme A ligase [Arabidopsis thaliana], encoded by 4CL2 (At3g21240), 4CL1 (At1g51680), 4CL3 (At1g65060), 4CL5
   enzyme: 4-coumarate:CoA ligase [Petunia x hybrida], encoded by CNL (I3PB36); located in peroxisome
   enzyme: 4-coumarate-CoA ligase [Rhodopseudomonas palustris], encoded by couB (Q6N8W6); cofactors: Mg2+
   enzyme: 4-coumarate:CoA ligase [Hypericum calycinum], encoded by CNL (J9ZU73); activated by Mg2+, K+; located in peroxisome
   enzyme: 4-coumarate coenzyme A ligase [Lithospermum erythrorhizon], encoded by LE4CL-1 (Q42879); activated by Mg2+ (allosteric); located in cytosol
   enzyme: 4-coumaroyl-CoA synthetase [Sphingomonas sp. SYK6], encoded by ferA (Q8RR27)
   enzyme: 4-coumarate coenzyme A ligase, gene not recorded
   enzyme: 4-coumarate--CoA ligase [Petroselinum crispum], encoded by 4CL2 (P14913); cofactors: Mg2+
   enzyme: 4-coumarate coenzyme A ligase, gene not recorded; cofactors: Mg2+
   follows step 1
12. (E)-4-coumaroyl-CoA + 2-oxoglutarate + oxygen => 2,4-dihydroxycinnamoyl-CoA + succinate + CO2 (EC 1.14.11.62)
   enzyme: 4-coumaroyl 2-hydroxylase [Ipomoea batatas], encoded by C2'H (G9M9M4); cofactors: Fe2+
   enzyme: 4-coumaroyl 2-hydroxylase [Ruta graveolens], encoded by Diox4 (W5QJZ5); cofactors: Fe2+; inhibited by psoralen (competitive)
13. 2,4-dihydroxycinnamoyl-CoA => umbelliferone + coenzyme A (spontaneous)

Genes (20): PAL, hpaB, 4CL2, 4CL1, CNL, ferA, CCOAOMT1, TSM1, CCoAOMT, CCoAOMT7, PFOMT, ROMT-15, CCoAOMT1, F6'H1, C2'H, Diox4, couB, LE4CL-1, 4CL3, 4CL5

Pathway name: coumarins biosynthesis (engineered)

Identifier: PWY-7398
Pathway class: Coumarins Biosynthesis
Expected taxonomic range: Fungi; Viridiplantae; Bacteria
